Pathway figure: Pathways associated with synaptic function, from which genes to be studied were selected
Paper: Abnormality of m6A mRNA Methylation Is Involved in Alzheimer’s Disease. Min Han, et al. Front Neurosci. 2020;14:98. PMC7058666, F4

Caption: Pathways associated with synaptic function, from which genes to be studied were selected. Glutamatergic synapse (A), axon guidance (B), long-term potentiation (C), and calcium signaling pathway (D).
